Automatic matches of the figure's words to Homo sapiens gene names (unchecked): CD40, MYD88, TLR4, TRAF6, CARD9, PLCG2, SYK

Caption: IL-2 release by DCs stimulation of PRRs triggers the calcineurin/NFAT pathway via PLC-γ2 and intracellular Ca2+ flux. NFAT dephosphorylation by calcineurin leads to IL-2 transcription and release, which is increased in response to CD40/CD40L interactions. CD25 (IL-2Rα) can capture IL-2 release in the synaptic cleft on the surface of DCs for presentation in trans to adjacent T-cells.
Paper: Interleukin-2 Production by Dendritic Cells and its Immuno-Regulatory Functions. Teresa Zelante, et al. Front Immunol. 2012;3:161. PMC3376408, Figure 1
Pathway figure: IL-2 release by DCs stimulation of PRRs triggers the calcineurin/NFAT pathway via PLCG2 and intracellular Ca2+ flux
